Curated chemical-gene interactions, Comparative Toxicogenomics Database
Organism: Homo sapiens

Effects on cell and tissue processes:
- the compound inhibits the reaction [Chlorogenic Acid inhibits the reaction [Acetaminophen results in increased positive regulation of cell death]], in Liver, Hepatocytes, Cell Line (PMID 29136249)

Compound: diminutol (MeSH C491035)
